MNXR118354: 2'-hydroxy 3,6,7,4'-methylquercetagetin 3'-O-glucoside 2'-methyltransferase

Reaction: S-adenosyl-L-homocysteine (MNXM1102167) + 3,6,7,2',4'-pentamethylquercetagetin 3'-O-beta-D-glucoside (MNXM114448) + H(+) (MNXM1) = 2'-hydroxy 3,6,7,4'-tetramethylquercetagetin 3'-O-beta-D-glucoside (MNXM114437) + S-adenosyl-L-methionine (MNXM1363767)
Mass and charge balanced.
EC numbers: 2.1.1

The same reaction in each source database:
- MetaCyc RXN-13851 (2'-hydroxy 3,6,7,4'-methylquercetagetin 3'-O-glucoside 2'-methyltransferase): S-adenosyl-L-methionine + 2'-hydroxy 3,6,7,4'-tetramethylquercetagetin 3'-O-beta-D-glucoside => 3,6,7,2',4'-pentamethylquercetagetin 3'-O-beta-D-glucoside + S-adenosyl-L-homocysteine + H+
- ModelSEED rxn44690 (2'-hydroxy 3,6,7,4'-methylquercetagetin 3'-O-glucoside 2'-methyltransferase): S-Adenosyl-L-methionine + 2'-hydroxy 3,6,7,4'-tetramethylquercetagetin 3'-O-beta-D-glucoside = S-Adenosyl-homocysteine + H+ + 3,6,7,2',4'-pentamethylquercetagetin 3'-O-beta-D-glucoside
